# 3-cis-Dodecenoyl-CoA
KEGG compound C02944
Also called: 3-cis-Dodecenoyl coenzyme A; (3Z)-Dodecenoyl-CoA; (3Z)-Dodec-3-enoyl-CoA

## Properties
- Formula: C33H56N7O17P3S
- Exact mass: 947.2666
- Mol weight: 947.82

## Reactions
- 3-cis-Dodecenoyl-CoA <=> 2-trans-Dodecenoyl-CoA (R04100, EC 5.3.3.8)

## Classification
- Lipids > FA  Fatty acyls > FA07 Fatty esters > FA0705 Fatty acyl CoAs

## Cross-references
- PubChem: 5863
- ChEBI: 27989
- LIPIDMAPS: LMFA07050302
- J-GLOBAL: J2.740.243G
